GRM1 (glutamate metabotropic receptor 1)
Homo sapiens, CollecTRI2

Regulator class: candidate transcription cofactor
Content: signed links from curated resources and from text mining of abstracts (ExTRI2); counts in brackets are statements of an increase or a decrease

Activated targets (4):
- GRM5 (glutamate metabotropic receptor 5): ExTRI2; PMID 31710636, 12514201
- PARP1 (poly(ADP-ribose) polymerase 1): ExTRI2; PMID 20079403
- SRC (SRC proto-oncogene, non-receptor tyrosine kinase): ExTRI2 (2 up, 0 down); PMID 10790150, 18248625
- TH (tyrosine hydroxylase): ExTRI2 (2 up, 0 down); PMID 32536873

Repressed targets (5):
- BAX (BCL2 associated X, apoptosis regulator): ExTRI2; PMID 30339347
- BCL2 (BCL2 apoptosis regulator): ExTRI2; PMID 30339347
- HCN1 (hyperpolarization activated cyclic nucleotide gated potassium channel 1): ExTRI2; PMID 36018183
- GSK3B (glycogen synthase kinase 3 beta): ExTRI2; PMID 30339347
- AKT1 (AKT serine/threonine kinase 1): ExTRI2; PMID 30339347

Targets with no sign in the literature, given a positive sign by the database's default rules (6):
- GRIN1 (glutamate ionotropic receptor NMDA type subunit 1): ExTRI2; PMID 33464538
- GRIN2B (glutamate ionotropic receptor NMDA type subunit 2B): ExTRI2; PMID 33464538
- GRM3 (glutamate metabotropic receptor 3): ExTRI2; PMID 31710636
- ITPR1 (inositol 1,4,5-trisphosphate receptor type 1): ExTRI2; PMID 22973014, 25026550
- PRKCG (protein kinase C gamma): ExTRI2; PMID 33464538
- RPS6 (ribosomal protein S6): ExTRI2; PMID 25196703
